A KEGG reference pathway (all organisms)

## Interactions and regulation
- Key: -> activation, -| inhibition, => induced expression, =| repressed expression, --- binding, -+- dissociation, ..> indirect effect, -/- lost interaction, ... state change.
- The complex of ATRIP + ATR phosphorylates FANCM, FANCA, FANCG and FANCI
- FANCM --- FAAP24; APITD1/STRA13
- FAAP24 --- TELO2
- TELO2 -> ATR
- ATR phosphorylates BRCA1
- the complex of USP1 + WDR48 -| FANCL
- The complex of FANCM + FANCG + FANCL + FAAP100 + FANCA + FANCB + UBE2T + APITD1/STRA13 + FANCC + FAAP24 + HES1 + FANCE + FANCF ubiquitinates FANCI and FANCD2
- FANCD2 -> BRCA2; FAN1
- BRCA2 -> RAD51
- FAN1 -> the complex of MLH1 + PMS2
- the complex of BLM + RMI1/NCE4 + RMI2 + TOP3 --- FANCM; RFA1 group (RFA1, RFA2, RPA3, RPA4)
- BRIP1 --- the complex of PALB2 + BRCA2
- BRIP1 -> the complex of MLH1 + PMS2
- the complex of PALB2 + BRCA2 -> RAD51L2

## Orthologs on the map
- DNA polymerase zeta (REV3L, POLZ, K02350) [EC 2.7.7.7]: human REV3L; budding yeast REV3
- DNA topoisomerase III (TOP3, K03165) [EC 5.6.2.1]: human TOP3A, TOP3B; budding yeast TOP3
- DNA polymerase zeta (POLZ2, rev7, K03508) [EC 2.7.7.7]: budding yeast REV7
- DNA polymerase eta (POLH, K03509) [EC 2.7.7.7]: human POLH; budding yeast RAD30
- DNA polymerase iota (POLI, K03510) [EC 2.7.7.7]: human POLI
- DNA polymerase kappa (POLK, K03511) [EC 2.7.7.7]: human POLK
- DNA repair protein REV1 (REV1, K03515) [EC 2.7.7.-]: human REV1; budding yeast REV1
- DNA repair protein RAD51 (RAD51, K04482): human RAD51; budding yeast RAD51
- hairy and enhancer of split 1 (HES1, K06054): human HES1
- serine/threonine-protein kinase ATR (ATR, K06640) [EC 2.7.11.1]: human ATR
- replication factor A1 (RFA1, RPA1, K07466): human RPA1; budding yeast RFA1
- DNA mismatch repair protein MLH1 (MLH1, K08734): human MLH1; budding yeast MLH1
- breast cancer 2 susceptibility protein (BRCA2, FANCD1, K08775): human BRCA2
- crossover junction endonuclease MUS81 (MUS81, K08991) [EC 3.1.22.-]: human MUS81; budding yeast MUS81
- structure-specific endonuclease subunit SLX4 (BTB/POZ domain-containing protein 12) (BTBD12, SLX4, K10484): human SLX4
- breast cancer type 1 susceptibility protein (BRCA1, K10605) [EC 2.3.2.27]: human BRCA1
- E3 ubiquitin-protein ligase FANCL (FANCL, PHF9, K10606) [EC 2.3.2.27]: human FANCL
- replication factor A2 (RFA2, RPA2, K10739): human RPA2; budding yeast RFA2
- replication factor A3 (RPA3, K10740): human RPA3
- replication factor A4 (RPA4, K10741): human RPA4
- DNA excision repair protein ERCC-4 (ERCC4, XPF, K10848) [EC 3.1.-.-]: human ERCC4; budding yeast RAD1
- DNA excision repair protein ERCC-1 (ERCC1, K10849): human ERCC1; budding yeast RAD10
- DNA mismatch repair protein PMS2 (PMS2, K10858): human PMS2; budding yeast PMS1
- RAD51-like protein 2 (RAD51L2, RAD51C, K10870): human RAD51C
- crossover junction endonuclease EME1 (EME1, MMS4, K10882) [EC 3.1.22.-]: human EME1; budding yeast MMS4
- crossover junction endonuclease EME2 (EME2, K10883): human EME2
- fanconi anemia group A protein (FANCA, K10888): human FANCA
- fanconi anemia group B protein (FANCB, K10889): human FANCB
- fanconi anemia group C protein (FANCC, K10890): human FANCC
- fanconi anemia group D2 protein (FANCD2, K10891): human FANCD2
- fanconi anemia group E protein (FANCE, K10892): human FANCE
- fanconi anemia group F protein (FANCF, K10893): human FANCF
- fanconi anemia group G protein (FANCG, K10894): human FANCG
- fanconi anemia group I protein (FANCI, K10895): human FANCI
- fanconi anemia group M protein (FANCM, K10896): human FANCM
- partner and localizer of BRCA2 (PALB2, FANCN, K10897): human PALB2
- fanconi anemia-associated protein (FAAP24, K10898): human FAAP24
- bloom syndrome protein (BLM, RECQL3, K10901) [EC 5.6.2.4]: human BLM; budding yeast SGS1
- ATR interacting protein (ATRIP, K10905): human ATRIP
- RecQ-mediated genome instability protein 1 (RMI1, BRAP75, K10990): human RMI1
- fanconi anemia core complex 100 kDa subunit (FAAP100, K10993): human FAAP100
- telomere length regulation protein (TELO2, TEL2, K11137): human TELO2; budding yeast TEL2
- centromere protein S (APITD1, CENPS, K11511): human CENPS-CORT, CENPS; budding yeast MHF1
- ubiquitin carboxyl-terminal hydrolase 1 (USP1, K11832) [EC 3.4.19.12]: human USP1
- ubiquitin-conjugating enzyme E2 T (UBE2T, HSPC150, K13960) [EC 2.3.2.23]: human UBE2T
- structure-specific endonuclease subunit SLX1 (SLX1, K15078) [EC 3.6.1.-]: human 101060729, 130134321, SLX1A, SLX1B; budding yeast SLX1
- structure-specific endonuclease subunit SLX4 (SLX4, K15079): budding yeast SLX4
- centromere protein X (STRA13, CENPX, K15360): human CENPX
- WD repeat-containing protein 48 (WDR48, UAF1, K15361): human WDR48; budding yeast DUF1
- fanconi anemia group J protein (BRIP1, BACH1, K15362) [EC 5.6.2.3]: human BRIP1
- fanconi-associated nuclease 1 (FAN1, MTMR15, K15363) [EC 3.1.21.-, 3.1.4.1]: human FAN1
- RecQ-mediated genome instability protein 1 (NCE4, RMI1, K15364): budding yeast RMI1
- RecQ-mediated genome instability protein 2 (RMI2, K15365): human RMI2
- DNA polymerase nu (POLN, K16618) [EC 2.7.7.7]: human POLN

This pathway is Fanconi anemia pathway.
KEGG reference pathway map03460
Class: Genetic Information Processing > Replication and repair

The Fanconi anemia pathway is required for the efficient repair of damaged DNA, especially interstrand cross-links (ICLs). DNA ICL is directly recognized by FANCM and associated proteins, that recruit the FA core complex. The FA core complex monoubiquitinates FANCD2 and FANCI. The monoubiquitinated FANCD2/FANCI becomes an active form and interacts with a series of DNA repair proteins and facilitates downstream repair pathways. Fanconi anemia is caused by mutations in one of at least 13 FA genes and is characterized by congenital growth abnormalities, bone marrow failure and cancer predisposition.

## Network elements (human)
- Double Holliday junction dissolution (N01447)
- Double Holliday junction resolution (N01448)
- Fanconi anemia pathway (N01464)
- Lesion bypass by TLS and DSB formation (N01465)
- Homologous recombination in ICLR (N01466)
- RAD51 -dsDNA destabilization (N01539)

## Related pathways
- Mismatch repair (map03430)
- Homologous recombination (map03440)

## Cross-references
- GO: 0043240

## References
- Jacquemont C and Taniguchi T. The Fanconi anemia pathway and ubiquitin. BMC Biochem 8 Suppl 1:S10 (2007) doi:10.1186/1471-2091-8-S1-S10
- Bhagwat N et al. XPF-ERCC1 participates in the Fanconi anemia pathway of cross-link repair. Mol Cell Biol 29:6427-37 (2009) doi:10.1128/MCB.00086-09
- Deans AJ and West SC. DNA interstrand crosslink repair and cancer. Nat Rev Cancer 11:467-80 (2011) doi:10.1038/nrc3088
- Deans AJ and West SC. FANCM connects the genome instability disorders Bloom's Syndrome and Fanconi Anemia. Mol Cell 36:943-53 (2009) doi:10.1016/j.molcel.2009.12.006
- Muniandy PA et al. DNA interstrand crosslink repair in mammalian cells: step by step. Crit Rev Biochem Mol Biol 45:23-49 (2010) doi:10.3109/10409230903501819
- Ciccia A et al. Structural and functional relationships of the XPF/MUS81 family of proteins. Annu Rev Biochem 77:259-87 (2008) doi:10.1146/annurev.biochem.77.070306.102408
- PubMed ids linked to this entry: 18047734, 18518821, 19805513, 20039786, 20064461, 21701511
